Curated chemical-gene interactions, Comparative Toxicogenomics Database
Organism: Collembola

The compound results in decreased activity of protein:
- ACHE (PMID 8561923)

Compound: Methyl Parathion (MeSH D008743)
